Biomass reactions - DNA formation in an organism that the file does not name
Subsystem of OptFlux repository model iMA871, a genome-scale metabolic model of an organism that the file does not name. It holds 1 reaction and 10 genes.

1. DNA-directed DNA polymerase (1020), EC 2.7.7.7
   7.778 H2O_H2O + 0.826 dGMP_C10H14N5O7P + 0.794 dAMP_C10H14N5O6P + 11.019 ATP_C10H16N5O13P3 + 0.794 dTMP_C10H15N2O8P + 0.826 dCMP_C9H14N3O7P -> 11.019 Orthophosphate_H3O4P + Deoxyribonucleic acid + 11.019 ADP_C10H15N5O10P2  (cytoplasm)
   Genes: ((((((((g206569 and g173303) and g213157) and g176678) and g179102) and g179788) and g184522) and g185612) and g210383) and g53636

Genes: g206569, g173303, g213157, g176678, g179102, g179788, g184522, g185612, g210383, g53636